MNXR118963: reaction in the MetaNetX namespace

Reaction: dTDP-beta-L-4-epi-vancosamine (MNXM11463) + chloroorienticin B (MNXM1371149) = dTDP (MNXM152) + H(+) (MNXM1) + chloroeremomycin (MNXM726181)
Mass and charge balanced.
EC numbers: 2.4.1

The same reaction in each source database:
- MetaCyc RXN-14839: dTDP-beta-L-4-epi-vancosamine + chloroorienticin B => chloroeremomycin + dTDP + H+
- ModelSEED rxn43906: dTDP-L-epivancosamine + 4-epi-balhimycin = dTDP + chloroeremomycin
